Oxoassoanine
KEGG compound C12236
Also called: Dihydropratosine

Properties:
* Formula: C17H15NO3
* Exact mass: 281.1052
* Mol weight: 281.30

Cross-references:
* PubChem: 14381
* ChEBI: 31948
* NIKKAJI: J594.398A
